Organism: Micrococcus luteus (strain ATCC 4698 / DSM 20030 / JCM 1464 / CCM 169 / CCUG 5858 / IAM 1056 / NBRC 3333 / NCIMB 9278 / NCTC 2665 / VKM Ac-2230) (Micrococcus lysodeikticus)

Sub-pathway: oxaloacetate from (S)-malate (quinone route)
Step 1 of 1: Probable malate:quinone oxidoreductase, gene mqo (Mlut_08440), UniProt C5CAA3, EC 1.1.5.4
  (S)-malate + a quinone = a quinol + oxaloacetate [RHEA:46012]
  Cofactors: FAD
  Evidence for the pathway: by sequence model

Sub-pathway: succinate from succinyl-CoA (ligase route)
Step 1 of 1: Succinate--CoA ligase [ADP-forming] subunit beta, gene sucC (Mlut_04270), UniProt C5C916, EC 6.2.1.5
  succinyl-CoA + ADP + phosphate => succinate + ATP + CoA [RHEA:17661]
  succinyl-CoA + GDP + phosphate => GTP + succinate + CoA [RHEA:22120]
  Cofactors: Mg(2+)
  Function: Succinyl-CoA synthetase functions in the citric acid cycle (TCA), coupling the hydrolysis of succinyl-CoA to the synthesis of either ATP or GTP and thus represents the only step of substrate-level phosphorylation in the TCA. The beta subunit provides nucleotide specificity of the enzyme and binds the substrate succinate, while the binding sites for coenzyme A and phosphate are found in the alpha subunit.
  Evidence for the pathway: by sequence model

Pathway: tricarboxylic acid cycle (carbohydrate metabolism) in Micrococcus luteus (strain ATCC 4698 / DSM 20030 / JCM 1464 / CCM 169 / CCUG 5858 / IAM 1056 / NBRC 3333 / NCIMB 9278 / NCTC 2665 / VKM Ac-2230) (Micrococcus lysodeikticus).
